ER stress in DILI
Mechanisms of drug induced liver injury. J. Skat-Rørdam, et al. Cell Mol Life Sci. 2025 Dec;82(1). PMC12106265, F3

Mechanisms of ER stress in DILI. ER stress can lead to an accumulation of unfolded proteins and the UPR pathway aiming to restore ER balance (illustrated by solid arrows). Continued or excessive insult activates the alternative signaling pathway, leading to apoptosis (illustrated by dotted arrows and red boxes). Three transmembrane receptors lead to three different signaling pathways of the UPR: IRE1α, PERK and ATF6. Activated IRE1 cleaves XBP1 mRNA leading to a spliced version of the transcript sXBP1, and increased levels of sXPB1 has been shown in response to certain drugs. Upon translation, the sXBP1 protein translocates to the nucleus inducing the expression of UPR genes. Alternatively, severe ER stress can lead to IRE1a-recruitment of TRAF2. TRAF2 in turn activates ASK1 and JNK. ASK1 also activates p38 MAPK and the transcription factor CHOP, which has been found to be upregulated upon stimulation with several drugs. CHOP migrates to the nucleus inducing apoptotic gene expression. The PERK signaling pathway begins with PERK phosphorylation of the eIF2α, repressing global translation. Only selected transcripts are translated, such as ATF4, which induces UPR gene expression. Both ATF4 and (p)eIF1α levels are upregulated by certain drugs. In cases of severe ER stress ATF4 can also activate CHOP and instead result in apoptotic gene expression. Lastly, ER stress can activate ATF6. ATF6 translocates from the ER to the Golgi apparatus where it is cleaved by S1P and S2P. Cleaved ATF6 then traffics to the nucleus initiating UPR gene expression. ATF6 can also activate CHOP in situations of severe ER stress. In addition to the UPR pathways, ER stress can also lead to ER mediated Ca2 + release into the cytosol. This can activate Calpain and subsequently Caspase 12 inducing apoptosis. DILI: Drug Induced Liver Injury, ER: Endoplasmic Reticulum, UPR: Unfolded Protein Response, IRE1α: Inositol Requiring Enzyme 1 α, PERK: Protein Kinase RNA-like ER Kinase, ATF: Activating Transcription Factor, XBP1: X-Box Binding Protein, sXPB1: Spliced XBP1, TRAF: TNF Receptor Associated Factor, ASK: Apoptosis Signal-regulating Kinase, JNK: c-Jun N-terminal Kinase, MAPK: Mitogen-Activated Protein Kinase, CHOP: C/EBP Homologous protein, eIF2α: eukaryotic translation initiation factor 2, S1P: Site 1 Protease, S2P, Site 2 Protease. Created in BioRender. Lykkesfeldt, J. (2025) https://BioRender.com/s9w1kma

Automatic matches of the figure's words to Homo sapiens gene names (unchecked): ATF6, TRAF2, XBP1, ATF4
